DPP8: innate immunity interactions
Curated in InnateDB. Organism: Homo sapiens.

DPP8 interacts with ELAVL1 (physical association; DPP8 rna). anti bait coimmunoprecipitation, epithelial cell, cervical cancer cell line, PMID 19322201